ITGA9-ITGB1-ADAM9 complex
Homo sapiens, CORUM

Alpha9-eta1-ADAM interactions may have a broad significance in many biological and pathological processes such as fertilization, development, and tissue remodeling.

Synonyms: integrin complex
Functions: protein binding
Purification: affinity chromatography technology
Reference: PMID 11882657

Subunits (3):
- ADAM9 (ADAM metallopeptidase domain 9): Disintegrin and metalloproteinase domain-containing protein 9
- ITGA9 (integrin subunit alpha 9): Integrin alpha-9
- ITGB1 (integrin subunit beta 1): Integrin beta-1
